1,2-di-(9Z-octadecenoyl)-sn-glycero-3-phosphoethanolamine + an N-acylsphing-4-enine = an N-acylsphing-4-enine 1-phosphoethanolamine + 1,2-di-(9Z-octadecenoyl)-sn-glycerol
Rhea reaction RHEA:81999

Participants:
- 1,2-di-(9Z-octadecenoyl)-sn-glycero-3-phosphoethanolamine [1,2-dioleoyl-sn-glycero-3-phosphoethanolamine zwitterion]: CHEBI:74986; formula C41H78NO8P, charge 0; SMILES CCCCCCCC/C=C\CCCCCCCC(=O)OC[C@H](COP(=O)([O-])OCC[NH3+])OC(=O)CCCCCCC/C=C\CCCCCCCC
- an N-acylsphing-4-enine [N-acylsphingosine]: CHEBI:52639; formula C19H36NO3R, charge 0; SMILES [1*]C(=O)N[C@@H](CO)[C@H](O)/C=C/CCCCCCCCCCCCC
- an N-acylsphing-4-enine 1-phosphoethanolamine [N-acylsphingosine 1-phosphoethanolamine zwitterion]: CHEBI:73203; formula C21H42N2O6PR, charge 0; SMILES *C(=O)N[C@@H](COP(=O)([O-])OCC[NH3+])[C@H](O)/C=C/CCCCCCCCCCCCC
- 1,2-di-(9Z-octadecenoyl)-sn-glycerol [1,2-dioleoyl-sn-glycerol]: CHEBI:52333; formula C39H72O5, charge 0; SMILES CCCCCCCC/C=C\CCCCCCCC(=O)OC[C@H](CO)OC(=O)CCCCCCC/C=C\CCCCCCCC
Reaction SMILES (left to right): CCCCCCCC/C=C\CCCCCCCC(=O)OC[C@H](COP(=O)([O-])OCC[NH3+])OC(=O)CCCCCCC/C=C\CCCCCCCC.[1*]C(=O)N[C@@H](CO)[C@H](O)/C=C/CCCCCCCCCCCCC>>*C(=O)N[C@@H](COP(=O)([O-])OCC[NH3+])[C@H](O)/C=C/CCCCCCCCCCCCC.CCCCCCCC/C=C\CCCCCCCC(=O)OC[C@H](CO)OC(=O)CCCCCCC/C=C\CCCCCCCC
Status: approved, chemically balanced.
Specific form of: an N-acylsphing-4-enine + a 1,2-diacyl-sn-glycero-3-phosphoethanolamine = an N-acylsphing-4-enine 1-phosphoethanolamine + a 1,2-diacyl-sn-glycerol (RHEA:36079)

Literature: PMID:25605874
